RGS6 (Homo sapiens): relations recorded in Comparative Toxicogenomics Database
Pathway Commons computed the links between genes from records about chemicals. Many just mean that two genes share a chemical or a treatment in the cited papers.

RGS6 has its expression controlled by IFNA1 [PMID 20370541]; IFNA13 [PMID 20370541].
RGS6 is affected by 2-palmitoylglycerol [PMID 37199045]; Aflatoxin B2 alpha [PMID 30157460]; Manganese [PMID 17175027]; N(alpha)-methyl-L-tryptophan [PMID 31054353]; aflatoxin B1 [PMID 27153756]; amiodarone [PMID 19774075]; benzo[a]pyrene [PMID 27901495, 30157460]; benzo[e]pyrene [PMID 30157460]; bisphenol A [PMID 31601247]; doxorubicin [PMID 29803840, 30031762]; fulvestrant [PMID 31601247]; lead(0) [PMID 28903495]; manganese(II) chloride [PMID 17175027]; methapyrilene [PMID 30157460]; nickel atom [PMID 23195993]; perfluorohexanesulfonic acid [PMID 25812627]; perfluorononanoic acid [PMID 25812627]; sodium arsenite [PMID 28589171]; sunitinib [PMID 31533062]; triclosan [PMID 30510588]; zidovudine [PMID 20370541].